MNXR102802: PI4PLC 18 1 20 4

Reaction: 1D-myo-inositol 1,4-bisphosphate (MNXM1103941) + Dag hs 18 1 20 4 (MNXM146138) = Pail4p hs 18 1 20 4 (MNXM147573) + H2O (WATER)
Not balanced or not checked.

The same reaction in each source database:
- BiGG PI4PLC_18_1_20_4 (PI4PLC 18 1 20 4): H+ + 1D-myo-Inositol 1,4-bisphosphate + Dag hs 18 1 20 4[c] = H2O H2O + Pail4p hs 18 1 20 4[c]
